# isoflavone 2'-hydroxylase
EC 1.14.14.90
Class: Oxidoreductases > Acting on paired donors, with incorporation or reduction of molecular oxygen > With reduced flavin or flavoprotein as one donor, and incorporation of one atom of oxygen into the other donor
Systematic name: isoflavone,[reduced NADPH---hemoprotein reductase]:oxygen oxidoreductase (2'-hydroxylating)
Also called: isoflavone 2'-monooxygenase; CYP81E1; CYP Ge-3

## Reaction
an isoflavone + [reduced NADPH---hemoprotein reductase] + O2 = a 2'-hydroxyisoflavone + [oxidized NADPH---hemoprotein reductase] + H2O

## Reactions in KEGG
Formononetin + [Reduced NADPH---hemoprotein reductase] + Oxygen <=> 2'-Hydroxyformononetin + [Oxidized NADPH---hemoprotein reductase] + H2O (R06560)
Biochanin A + [Reduced NADPH---hemoprotein reductase] + Oxygen <=> 2'-Hydroxybiochanin A + [Oxidized NADPH---hemoprotein reductase] + H2O (R06561)
Daidzein + [Reduced NADPH---hemoprotein reductase] + Oxygen <=> 2'-Hydroxydaidzein + [Oxidized NADPH---hemoprotein reductase] + H2O (R06606)
Genistein + [Reduced NADPH---hemoprotein reductase] + Oxygen <=> 2'-Hydroxygenistein + [Oxidized NADPH---hemoprotein reductase] + H2O (R06607)
Isoflavone + [Reduced NADPH---hemoprotein reductase] + Oxygen <=> 2'-Hydroxyisoflavone + [Oxidized NADPH---hemoprotein reductase] + H2O (R07371)
Pseudobaptigenin + [Reduced NADPH---hemoprotein reductase] + Oxygen <=> 2',7-Dihydroxy-4',5'-methylenedioxyisoflavone + [Oxidized NADPH---hemoprotein reductase] + H2O (R07746)

## Substrates
isoflavone; [reduced NADPH---hemoprotein reductase]; O2

## Products
2'-hydroxyisoflavone; [oxidized NADPH---hemoprotein reductase]; H2O

## Pathways
Isoflavonoid biosynthesis (map00943)
Metabolic pathways (map01100)
Biosynthesis of secondary metabolites (map01110)

## Comment
A cytochrome P-450 (heme-thiolate) protein. Acts on daidzein, formononetin and genistein. EC 1.14.14.89, 4'-methoxyisoflavone 2'-hydroxylase, has the same reaction but is more specific as it requires a 4'-methoxyisoflavone.

## Orthologs
isoflavone/4'-methoxyisoflavone 2'-hydroxylase (CYP81E, K13260)

## History
EC 1.14.14.90 created 2005 as EC 1.14.13.89, transferred 2018 to EC 1.14.14.90

## References
Akashi T et al. CYP81E1, a cytochrome P450 cDNA of licorice (Glycyrrhiza echinata L.), encodes isoflavone 2'-hydroxylase. Biochem Biophys Res Commun 251:67-70 (1998) PMID:9790908
